Molecular mechanism of rosmarinic acid synergistically enhancing gefitinib efficacy in EGFR-mutant lung cancer by inhibiting cancer-stromal interactions and miR-21 signaling pathway
Rosmarinic acid potentiates gefitinib in lung adenocarcinoma by modulating interactions between cancer cells and cancer-associated fibroblasts. Duo Li, et al. Sci Rep. 2025;15(NA). PMC12230168, F7

Molecular mechanism of rosmarinic acid synergistically enhancing gefitinib efficacy in EGFR-mutant lung cancer by inhibiting cancer-stromal interactions and miR-21 signaling pathway. Schematic diagram illustrating how rosmarinic acid disrupts crosstalk between EGFR-mutant lung cancer cells and CAFs within the tumor microenvironment to enhance gefitinib efficacy. In the tumor microenvironment, EGFR-mutant HCC827 cells and CAFs establish a reciprocal signaling network: CAFs promote cancer cell survival and EMT progression (decreased E-cadherin/ZO-1, increased Fibronectin/Vimentin), while cancer cells stimulate further CAF activation (increased FAP and FSP). This crosstalk is mediated by miR-21 upregulation and subsequent suppression of tumor suppressors PDCD4 and SPRY2. This tumor-promoting microenvironment reduces gefitinib efficacy through EMT transformation and stromal-mediated resistance mechanisms. Rosmarinic acid acts through multiple mechanisms to enhance gefitinib efficacy: (1) disrupting CAF-cancer cell communication by inhibiting CAF activation, (2) reversing EMT by restoring epithelial phenotype, (3) suppressing miR-21 signaling and restoring tumor suppressor function, collectively enhancing gefitinib sensitivity

Automatic matches of the figure's words to Homo sapiens gene names (unchecked): MIR21, PDCD4, ZEB1, CDH1, FAP
